probable transcriptional regulator (PA0797)

Organism: Pseudomonas aeruginosa PAO1
Location: Cytoplasmic
General function: regulation of transcription, DNA-templated
Specific function: sequence-specific DNA binding transcription factor activity

Gene Ontology:
Function: sequence-specific DNA binding transcription factor activity
Process: regulation of transcription, DNA-templated